# DnaJ homolog subfamily A member 2
KEGG ortholog K09503
Symbol: DNAJA2

## Pathways
Protein processing in endoplasmic reticulum (map04141)

## Functional classification
KEGG Orthology (KO) > Brite Hierarchies > Protein families: genetic information processing > Chaperones and folding catalysts
KEGG Orthology (KO) > Brite Hierarchies > Protein families: genetic information processing > Mitochondrial biogenesis
Chaperones and folding catalysts > Heat shock proteins > HSP40 / DNAJ
Mitochondrial biogenesis > Mitochondrial protein import machinery > Endoplasmic reticulum membrane and cytosol > Other ER-memrane and cytosol factors

## Genes in model organisms
Homo sapiens (human): DNAJA2
Mus musculus (house mouse): Dnaja2
Drosophila melanogaster (fruit fly): DnaJ-H
Caenorhabditis elegans (nematode): dnj-19
Saccharomyces cerevisiae (budding yeast): XDJ1, YDJ1, APJ1
Arabidopsis thaliana (thale cress): J3, J2
Rattus norvegicus (rat): Dnaja2
Danio rerio (zebrafish): dnaja2b, dnaja2a
Schizosaccharomyces pombe (fission yeast): mas5, xdj1
Oryza sativa japonica (Japanese rice): 136354612, 4330201, 4333580, 4334359, DJA6

## References
Hon T et al. The Hsp70-Ydj1 molecular chaperone represses the activity of the heme activator protein Hap1 in the absence of heme. Mol Cell Biol 21:7923-32 (2001) doi:10.1128/MCB.21.23.7923-7932.2001
